5-imidazolepropionic acid
Salmo salar, Comparative Toxicogenomics Database, MeSH C018976

Effects on cell and tissue processes:
- [Dichlorodiphenyl Dichloroethylene affects regulation of cellular amino acid metabolic process] which results in decreased abundance of 5-imidazolepropionic acid, in Hepatocytes, Cells, Cultured (PMID 29148584)
- [Glyphosate results in decreased regulation of cellular metabolic process] which results in decreased abundance of 5-imidazolepropionic acid, in Hepatocytes (PMID 35429611)
